An enzyme class
Reactions measured:
- 2 NAD+ + H2O + L-Histidinol <-> 2 NADH + 2 H+ + L-Histidine
- 2 NAD+ + H2O + L-Histidinal <-> 2 NADH + H+ + L-Histidine
- NAD+ + L-Histidinol <-> NADH + H+ + L-Histidinal
- 2 NAD+ + H2O + Imidazolyl propanediol <-> 2 NADH + 2 H+ + Imidazole lactate

EC 1.1.1.23, histidinol dehydrogenase (SABIO-RK enzyme)
Other names: L-histidinol:NAD+ oxidoreductase; L-histidinol dehydrogenase
Class: Oxidoreductases > Acting on the CH-OH group of donors > With NAD(+) or NADP(+) as acceptor